Organism: Burkholderia ambifaria (strain MC40-6)

Member: Phosphate acyltransferase, gene plsX (BamMC406_1000), UniProt B1YVL0, EC 2.3.1.274
  a fatty acyl-[ACP] + phosphate = an acyl phosphate + holo-[ACP] [RHEA:42292]
  Location: Cytoplasm
  Evidence for the pathway: by sequence model
Member: Glycerol-3-phosphate acyltransferase, gene plsY (BamMC406_2475), UniProt B1YVE9, EC 2.3.1.275
  an acyl phosphate + sn-glycerol 3-phosphate = a 1-acyl-sn-glycero-3-phosphate + phosphate [RHEA:34075]
  Location: Cell inner membrane; Multi-pass membrane protein
  Evidence for the pathway: by sequence model

Pathway: phospholipid metabolism (lipid metabolism) in Burkholderia ambifaria (strain MC40-6).
